Kinetic measurements of one enzymatic reaction
Escherichia coli: aspartate ammonia-lyase (EC 4.3.1.1), aspA (P0AC38). Source: Mutagenic investigation of conserved functional amino acids in Escherichia coli L-aspartase (PMID 8119980).
  - forward direction; cofactor Mg2+; rate law Michaelis-Menten; recombinant; pH 7, 30 °C; kcat/Km(L-Aspartate) 240 ± 26.67 M^-1 s^-1, concentration(Mg2+) 0.01 M, kcat 1.023 ± 0.03667 s^-1, Km(L-Aspartate) 0.0043 ± 0.0006 M
  - forward direction; cofactor Mg2+

Reaction: L-Aspartate <-> NH3 + Fumarate (SABIO-RK)
Pathways: Alanine, aspartate and glutamate metabolism; Metabolic pathways; Nitrogen metabolism
KEGG Reaction: R00490
MetaNetX Reaction: MNXR96099
Rhea Reaction: 16603
MetaCyc Reaction: ASPARTASE-RXN